PRENSCO (cpd25639) in ModelSEED biochemistry

formula C6H11NO3S, charge 0, mass 177.0; SMILES C/C=C/S(=O)C[C@H]([NH3+])C(=O)[O-]; InChIKey OKYHUOHBRKWCQJ-FTJYXMLISA-N

Synonyms: (+)-trans-isoalliin; S-1-propenyl-L-cysteine sulfoxide; isoalliin

MetaCyc CPD-9307

Formed in:
- H2O + O2 + S-Allyl-L-cysteine <=> H2O2 + PRENSCO (rxn25226, EC 1.1.3.-)
- H2O + O2 + S-trans-1-propenyl-L-cysteine <=> H2O2 + PRENSCO (rxn47613)
Consumed in:
- H2O + PRENSCO <=> NH3 + Pyruvate + 1-propenylsulfenate (rxn25225, EC 4.4.1.4)
- PRENSCO <=> Dehydroalanine + 1-propenylsulfenate (rxn47872)